Leonurine Alleviates Cognitive Dysfunction and Reduces Oxidative Stress by Activating Nrf-2 Pathway in Alzheimer’s Disease Mouse Model
Leonurine Alleviates Cognitive Dysfunction and Reduces Oxidative Stress by Activating Nrf-2 Pathway in Alzheimer’s Disease Mouse Model. Yue Xie, et al. Neuropsychiatr Dis Treat. 2023;19:1347-1357. PMC10241212, F8

The possible mechanism of Leo’s protective effects against Aβ-induced oxidative stress in APP/PS1 mice. Leo activates Nrf-2 pathway, improves the activity of antioxidant enzymes, and thereby reduces the oxidative stress induced by Aβ.
